Bifenthrin: biotransformation pathway (enviPath, EAWAG-SOIL)

In aerobic conditions, the degradation of bifenthrin proceeds via hydrolysis and/or oxidation, resulting in the formation of a variety of minor metabolites, non-extractable residues (max. 23.9 %, 180 d, acid label and 24.9 %, 120 d, alcohol label) and ultimately carbon dioxide (max 49.7 %, 46 d, acid label and 36.2 %, 126 d, alcohol label). Soil residue studies showed that levels of organosoluble radioactive residues decreased with time as levels of postextraction solids (PES) increased. The data indicated that parent compound is the only relevant residue for quantification in soil. The main metabolite, 4’-OH bifenthrin, is always found in amounts less than 8.2 % (120 d, alcohol label) except in one soil where 14.1 % (acid label) were found after planting lettuce 60 d after treatment. Generally, other metabolites such as TFP acid, BP alcohol or BP acid mostly occurred in traces only. Yet, in one field study, TFP acid has been found as a major metabolite (max 11.6 % AR, 120 d). The ecological relevance of this metabolite for terrestrial organisms should be documented. If necessary, DissTx will be estimated for PECs / PECgw / (PECsw with runoff and drainage) calculations. Soil bound residues are almost equally distributed among the various soil organic matter components humic acid (5.2 – 7.3 %), fulvic acid (3.0 – 4.8 %) and humin (4.0 – 7.2 %). One year after application, these metabolites were merely noted in trace amounts, and there was no tendency for accumulation in soil as indicated by the results of soil residue studies including rotational crops planting.